SynGO synapse annotation of Sh3gl2
GO-CAM causal activity model. Organism: Rattus norvegicus.
Rationale: The authors generate triple knockout (KO) mice for mouse endophilin 1, 2 and 3. One problem with this paper is that while it CLEARLY demonstrates a vital role for endophilins in synaptic vesicle (SV) recycling, it remains somewhat unclear as to which endophilin isoform is required. In fig 4, the authors generate cortical neuron cultures from endophilin 1/2/3 triple KO mice. They use synaptopHlourin (both the synaptophysin or vGLUT forms) to monitor SV endocytosis. Following a 10Hz for 30 sec stimulus (300 action potentials) the rate of SV recovery by endocytosis is measured. The triple KO mice show a significant decrease in endocytosis. Importantly, fig 4B/D/E show that this phenotype can be rescues by full-length endophilin 1. In fig 5 the authors use EM in mouse cortical cultures to demonstrate that the endophilin triple KO mice have a massive accumulation of clathrin-coated vesicles (CCVs). This demonstrates that endophilins are required for uncoating CCVs but not for their formation or fission, but does not distinguish between endophilin isoforms. 19/6/2017 Pim - The role of endophilin 1 is shown by the rescue of the tripple KO phenotype by over-expression of rat endophilin 1.. Experimental description: From the abstract, "We show that although synaptojanin is recruited by endophilin at bud necks before fission, the knockout of all three mouse endophilins results in the accumulation of clathrin-coated vesicles, but not of clathrin-coated pits, at synapses". 19/6/2017 Pim The overexpressed endophilin 1 was of rat species. Literal: "A rat endophilin 1 FL-mRFP under control of the CAG promote"

Annotated activities:
1. activity of Sh3gl2 [PMID 22099461]
   part of: synaptic vesicle endocytosis (occurs in neocortex) [PMID 22099461]

Gene products: Sh3gl2